MNXR152566: flavanone,NADPH:oxygen oxidoreductase

Reaction: 2 NADP(+) + (2S)-dihydrotricetin = 2 O2 + (2S)-naringenin + 2 NADPH
Not balanced or not checked.
Compounds:
- NADP(+) (MNXM5; chebi:58349), C21H25N7O17P3, charge -3, SMILES NC(=O)C1=CC=C[N+]([C@@H]2O[C@H](COP(=O)([O-])OP(=O)([O-])OC[C@H]3O[C@@H](N4C=NC5=C4N=CN=C5N)[C@H](OP(=O)([O-])[O-])[C@@H]3O)[C@@H](O)[C@H]2O)=C1
- (2S)-dihydrotricetin (MNXM739729; chebi:48026), C15H12O7, charge 0, SMILES O=C1C[C@@H](C2=CC(O)=C(O)C(O)=C2)OC2=C1C(O)=CC(O)=C2
- O2 (MNXM735438; chebi:15379), O2, charge 0, SMILES O=O
- (2S)-naringenin (MNXM738152; chebi:17846), C15H12O5, charge 0, SMILES O=C1C[C@@H](C2=CC=C(O)C=C2)OC2=CC(O)=CC(O)=C12
- NADPH (MNXM738702; chebi:57783), C21H26N7O17P3, charge -4, SMILES NC(=O)C1=CN([C@@H]2O[C@H](COP(=O)([O-])OP(=O)([O-])OC[C@H]3O[C@@H](N4C=NC5=C4N=CN=C5N)[C@H](OP(=O)([O-])[O-])[C@@H]3O)[C@@H](O)[C@H]2O)C=CC1
EC numbers: 1.14.13.88 (Transferred entry: 1.14.14.81)

The same reaction in each source database:
- ModelSEED rxn01766 (flavanone,NADPH:oxygen oxidoreductase): 2 NADPH + 2 O2 + 2 H+ + Naringenin = 2 NADP + Dihydrotricetin
